Organism: Pseudomonas aeruginosa PAO1
Source: PAMDB

Proteins
adenine deaminase (PA0148); Alkaline phosphatase (phoA, PA3296)

Metabolites
Hypoxanthine; Phosphate; NADH; Ribose 1-phosphate; Inosine; Water; Uric acid; Xanthine; Ammonium; Adenosine monophosphate; Adenosine; Hydrogen Ion; NAD

Pathway: adenosine nucleotides degradation